Fcgr2b: innate immunity interactions
Curated in InnateDB. Organism: Mus musculus.

Fcgr2b physically associates with Inpp5d (physical association; Fcgr2b DNA). anti bait coimmunoprecipitation, mononuclear cell, bone marrow, PMID 17949802
Fcgr2b physically associates with Ptpn11 (physical association; Fcgr2b DNA). anti bait coimmunoprecipitation, mononuclear cell, bone marrow, PMID 17949802
Fcgr2b physically associates with Ptpn6 (physical association; Fcgr2b DNA). anti bait coimmunoprecipitation, mononuclear cell, bone marrow, PMID 17949802
Fos physically associates with Fcgr2b promoter (physical association; Fos DNA, Fcgr2b DNA). chromatin immunoprecipitation assay, mature B cell, Burkitt lymphoma cell line, PMID 23109709
Jun physically associates with Fcgr2b promoter (physical association; Fcgr2b DNA). chromatin immunoprecipitation assay, mature B cell, Burkitt lymphoma cell line, PMID 23109709